RFC2: pathway-derived functional interactions
Reactome functional interaction network. Organism: Homo sapiens.

- RFC2 acts on [activation, same complex, shared input] NBN.
- RFC2 acts on [activation] FAAP100, FANCA, FANCB, FANCC, FANCD2, FANCE, FANCF, FANCG, FANCI, FANCL, HES1, MCM2, MDM2, UBE2T.
- RFC2 acts on [catalysis, same complex, shared input] HUS1, ISG15, PCNA, RAD1, RAD9A, RAD9B.
- RFC2 acts on [catalysis, shared input] UBA7.
- RFC2 acts on [catalysis] TP53.
- RFC2 acts on and is acted on by [activation, catalysis, same complex, shared input] RPS27A, UBA52, UBB, UBC.
- RFC2 is acted on by [activation] MCM7, PCLAF, YWHAZ.
- RFC2 is acted on by [catalysis, same complex, shared input] ERCC1, ERCC4, LIG1.
- RFC2 is acted on by [catalysis] LIG3, XRCC1.
- RFC2 is functionally linked, without direction, to [same complex, shared input] ACD, APEX1, AQR, ATM, ATR, ATRIP, BARD1, BLM, BRCA1, BRIP1, CCNH, CDC6, CDK7, CEP164, CHD1L, CHEK1, CHTF18, CHTF8, CLSPN, CUL4A, CUL4B, DDB1, DDB2, DNA2, DSCC1, DTL, ERCC2, ERCC3, ERCC5, ERCC6, ERCC8, EXO1, FEN1, GTF2H1, GTF2H2, GTF2H3, GTF2H4, GTF2H5, ISY1, KAT5, MAD2L2, MNAT1, MRE11, NPLOC4, PARP1, POLA1, POLA2, POLD1, POLD2, POLD3, POLD4, POLH, POLI, POLK, POLR2A, POLR2B, POLR2C, POLR2D, POLR2E, POLR2F, POLR2G, POLR2H, POLR2I, POLR2J, POLR2K, POLR2L, POT1, PPIE, PRIM1, PRIM2, PRPF19, RAD18, RAD50, RAD51, RAD52, RBBP8, RBX1, REV1, REV3L, RFC3, RFC4, RFC5, RHNO1, RMI1, RMI2, RPA1, RPA2, RPA3, SMARCAL1, SPRTN, TCEA1, TERF1, TERF2, TERF2IP, TIMELESS, TINF2, TIPIN, TOP3A, TOPBP1, TRIM25, UBE2B, UBE2L6, UFD1, USP1, USP10, USP43, USP7, UVSSA, VCP, WDR48, WRN, XAB2, XPA, ZNF830.
- RFC2 is functionally linked, without direction, to [same complex] RAD17, RFC1.
- RFC2 is functionally linked, without direction, to [shared input] BRCA2, CTC1, POLB, SEM1, STN1, TEN1.
- RFC2 is inhibited by (-) [inhibition] RCHY1.